# TreR (RgrA) regulon

Organism: Lactococcus lactis subsp. cremoris SK11
Source: RegPrecise 3
Regulator type: Transcription factor
Size: 5 genes in 2 operons
Method: comparative genomics reconstruction; positions are relative to the first gene's start codon

Regulated operons:
Operon treP-treP-trePP-pgmB
  Site: TTAACTTGTACGTACAACTGCA at -39 (score 7.2)
  treP (LACR_0481): Trehalose-specific PTS, IIBC component (EC 2.7.1.69)
  treP (LACR_0482): Trehalose-specific PTS, IIBC component (EC 2.7.1.69)
  trePP (LACR_0483): Trehalose 6-phosphate phosphorylase (EC 2.4.1.216)
  pgmB (LACR_0484): Beta-phosphoglucomutase (EC 5.4.2.6)
Operon treR
  Site: TGCAGTTGTACGTACAAGTTAA at -108 (score 7.2)
  treR (LACR_0480): Trehalose utilization transcriptional regulator RgrA, GntR family

Biological process: Trehalose utilization
Effector: Trehalose-6-phosphate
Regulator family: GntR/Others
Regulator locus tag: LACR_0480
Regulog: TreR (RgrA) - Streptococcaceae
